Organism: Homo sapiens

Steps, following the curated links (steps without a link are placed after those that make their inputs):

Step 1: Activation of MT-MMPs by FURIN
The membrane-type MMPs (MT-MMPs) MMP14 (MT1-MMP) (Pei et al. 1996, Sato et al. 1996) and MMP16 (MT3-MMP) (Kang et al. 2002) are processed to an active form by furin (Yana & Weiss 2000) and PACE4 (Bassi et al. 2005) within the golgi before secretion. The other MT-MMPs MMP15 (MT2-MMP), MMP17 (MT4-MMP) (Itoh et al. 1999), MMP24 (MT5-MMP) and MMP25 (MT6-MMP) (Starr et al. 2012) are believed to undergo similar processing before membrane association.
Equation: proMT-MMPs → MT-MMPs
Location: Golgi lumen
Catalysed by: Furin [Golgi membrane], serine-type endopeptidase activity (EC 3.4.21.-)
Where:
  proMT-MMPs = any of MMP14(21-582), MMP16(32-607), MMP15(42-669), MMP17(36-?), MMP24(53-645), MMP25(22-?)
  MT-MMPs = any of MMP14, MMP16, MMP15, MMP17(126-?), MMP24(156-?), MMP25
References, PMID: 10888676, 11830519, 8804434, 16103082, 10567400, 8621565, 22367194
Followed by: step 2

Step 2: MMP14 (MT1-MMP) binds TIMP2
MMP14 (MT1-MMP) binds tissue inhibitor of metalloproteinases 2 (TIMP2) and has been isolated as a complex from the plasma membrane of HT-1080 cells (Strongin et al. 1995). This complex in turn binds proMMP2 via an interaction of the C-termini of proMMP2 and TIMP2 (Itoh et al. 1998, Butler et al. 1998). Formation of this ternary complex is critical for the subsequent activation of proMMP2.
Equation: MMP14 [plasma membrane] + TIMP2 [extracellular region] → MMP14:TIMP2 [plasma membrane]
Where:
  MMP14:TIMP2 = complex of MMP14, TIMP2
References, PMID: 10947989, 10991943, 9733724, 7890645, 9422744
Followed by: step 3

Step 3: MMP14:TIMP2 binds proMMP2
The MMP14:TIMP2 complex can efficiently bind proMMP2. Physiological concentrations of TIMP2 enhance proMMP2 binding, but higher concentrations inhibit proMMP2 activation (Butler et al. 1998, Kinoshita et al. 1998), indicating that while MMP14:TIMP2 complexes bind proMMP2, local free MMP14 cleaves the TIMP-bound proMMP2 in the prodomain, leading to autoactivation between Asn109 Tyr110. In vivo the majority of MMP14 (MT1-MMP) is bound to TIMP2 and therefore functions as a receptor for proMMP2 (Nishida et al. 2008). Binding of TIMP-2 to proMMP2 occurs via interaction of the TIMP2 C domain (McQuibban et al. 2000) and the MMP2 hemopexin domain between hemopexin blades III and IV (Overall et al. 1999) in an interaction that is highly dependant upon the nature of the C-tail of the TIMP (Kai et al. 2002). TIMP-4 also binds the proMMP2 hemopexin domain (Bigg et al. 1997) to prevent activation by MMP14 (Bigg et al. 2001). An alternative cell surface localization mechanism exists that inhibits MMP2 activation: Cell surface Beta1 integrin binds native type I collagen, which in turn is bound by the fibronectin type II modules of MMP2 to prevent activation by MMP14 (Steffensen et al. 1998).
Equation: MMP2(30-660) [extracellular region] + MMP14:TIMP2 [plasma membrane] → MMP14:TIMP2:proMMP2 [plasma membrane]
Where:
  MMP14:TIMP2:proMMP2 = complex of MMP2(30-660), MMP14:TIMP2
References, PMID: 10947989, 9933646, 9685420, 9632662, 11325829, 12374789, 9422744, 18974156, 9182583
Followed by: step 4

Step 4: Initial activation of proMMP2 by MMP14
MMP2 is activated by the MT-MMPs MMP14 (Sato et al. 1994), MMP15 (Butler et al. 1997) and MMP16 (Takino et al. 1995). MMP14 (MT1-MMP) initially cleaves the Asn66-Leu67 bond of MMP2, followed by autocleavage of the Asn109-Tyr110 bond (Strongin et al. 1993, Atkinson et al. 1995). Residue numbering here refers to the UniProt canonical sequence.
MMP2 processing by MMP14 or MMP16 is very inefficient unless the MT-MMP has pre-bound TIMP2, which in turn binds MMP2. Physiological concentrations of TIMP2 enhance MMP2 binding, but higher concentrations inhibit proMMP2 activation (Butler et al. 1998, Kinoshita et al. 1998), indicating that MT-MMP:TIMP2 complexes bind MMP2, but local free MT-MMP subsequently cleaves the TIMP-bound proMMP2. In vivo the majority of MMP14 is bound to TIMP2 and functions as a receptor for proMMP2 (Nishida et al. 2008). In contrast, activation of proMMP2 by MMP15 occurs in a TIMP independent manner, with TIMP2 inhibiting activation at all concentrations (Morrison et al. 2001).
Native type I collagen binds to the hemopexin C domain of MMP14, and following clustering of the enzyme together enhances proMMP2 activation (Tam et al. 2002). However, proMMP2 also binds the cell via cell surface Beta1 integrin, which binds native type I collagen which in turn is bound by the fibronectin type II modules of MMP2, preventing activation by MMP14 (Steffensen et al. 1998). ConA is the only known stimulator of cells to induce proMMP2 activation by MMP14 (Overall & Sodek 1990).
Equation: MMP14:TIMP2:proMMP2 [plasma membrane] → MMP2(30-66) [extracellular region] + MMP14:TIMP2:MMP2 intermediate form [plasma membrane]
Catalysed by: MMP14 (16) [plasma membrane], serine-type endopeptidase activity (EC 3.4.21.-)
Inhibited by: SPOCK3 [extracellular region]
Where:
  MMP14:TIMP2:MMP2 intermediate form = complex of MMP14:TIMP2, MMP2(67-660)
  MMP14 (16) = any of MMP14, MMP16
References, PMID: 8530478, 9119036, 12145314, 8015608, 9685420, 2174435, 9632662, 11584019, 9422744, 18974156, 8314771, 7559440
Followed by: step 5

Step 5: Autocatalytic activation of bound proMMP2
Cleavage of the Asn66-Leu67 bond of MMP2 activates it sufficiently to allow autocleavage of the Asn109-Tyr110 bond (Okada et al. 1990, Strongin et al. 1993, Crabbe et al. 1994a, Atkinson et al. 1995, Sang et al. 1996). Residue numbering here refers to the UniProt canonical sequence.
Equation: MMP14:TIMP2:MMP2 intermediate form [plasma membrane] → MMP2(67-109) [extracellular region] + MMP14:TIMP:MMP2 [plasma membrane]
Catalysed by: MMP14:TIMP2:MMP2 intermediate form [plasma membrane], serine-type endopeptidase activity (active unit: MMP2(67-660)) (EC 3.4.21.-)
Where:
  MMP14:TIMP:MMP2 = complex of MMP14:TIMP2, MMP2(110-660)
References, PMID: 2269296, 7981201, 8530478, 8804571, 8314771

Step 6: MT-MMPs are sorted to the plasma membrane
The process that targets activated MT-MMPs to the plasma membrane is unclear but presumed to involve standard golgi transport mechanisms. The cytoplasmic domain of MT1-MMP is critical for the localization to discrete regions of the cell surface (Urena et al. 1999) and involved in internalization which has a regulatory role. The cytoplasmic domain mediates interactions with specific cell-surface proteins such as C1Q binding protein which may serve to direct the MMP from the golgi to the cell surface (Rozanov et al. 2002).
Equation: MT-MMPs [Golgi lumen] → MT-MMPs [plasma membrane]
References, PMID: 10036228, 11830519, 11773076, 8804434, 8621565

Step 7: Initial activation of proMMP1
ProMMP1 has several activators including plasmin (Eeckhout & Vaes 1977, Werb et al. 1977, Santala et al. 1999), trypsin (Grant et al. 1987, Saunders et al. 2005), plasma kallikrein (Nagase et al. 1982, Saunders et al. 2005), chymase (Saarinen et al. 1994, Suzuki et al. 1995, Saunders et al. 2005), tryptase (Gruber et al. 1989, Suzuki et al. 1995, Saunders et al. 2005), neutrophil elastase, cathepsin G (Saunders et al. 2005) and trypsin-2 (Moilanen et al. 2003). Concanavalin A (ConA) was the first cellular treatment that yielded active MMPs in culture, inducing the cellular activation of MMP1 likely through MMP14 activity (Overall and Sodek 1990).Trypsin-like serine proteinases are believed to remove 34-36 residues from the N-terminus of the secreted pro-enzyme, equivalent to positions 53-55 of the UniProt cannonical sequence which includes a signal peptide. Removal of this region is sufficient to destabilize the Cys92-Zn2+ stabilizing bond (numbered according to the Uniprot canonical sequence, Cys73 when numbered from the N terminus of the secreted peptide as typically represented in the literature) and partially activate enzyme activity. This intermediate form then undergoes autocatalysis at Thr83-Leu84 producing an MMP1 with about 20% of full collagenase activity (Suzuki et al. 1990). Full activation is brought about by a further cleavage at Gln99-Phe100. When first reported, considerable debate surrounded the activation of this archetypical MMP. Divergence of opinion resulted when competing groups studied activation in vitro using chemicals (organomercurials such as aminophenylmecuricacetate), which yield a different autolytic cleavage site in the protease susceptible loop when compared with the site cut by serine proteases such as trypsin. Different specific activities result, but in general the final autolytic cleavage site for all MMPs is the homologous Phe or Tyr at position 100 or 101. When the active enzyme commences here, full activity is realised due to the salt bridge forming between the N-terminal primary amine of the conserved Phe or Tyr with an Asp on helix C that in turn salt bridges to the active site Glu. Termini either side of this position do not result in full activity.
Equation: MMP1(20-469) → MMP1(20-53) + MMP1(54-469)
Location: extracellular region
Catalysed by: proMMP1 initial activators, serine-type endopeptidase activity (EC 3.4.21.-)
Where:
  proMMP1 initial activators = any of Plasmin, PRSS1(24-247), Plasma kallikrein, CMA1, Tryptase, ELANE, CTSG, PRSS2(24-247)
  Plasmin = complex of PLG(20-580), PLG(581-810)
  Plasma kallikrein = complex of KLKB1(20-390), KLKB1(391-638)
  Tryptase = complex of 4 TPSAB1
References, PMID: 10567688, 2174435, 6279161, 197917, 66627, 2553780, 7826345, 12731883, 8027075, 2176865, 3032947, 15870107
Followed by: step 8

Step 8: Autocatalytic activation of MMP1
Following initiating proteolytic cleavage by serine proteases the Cys92-Zn2+ bond is destabilized allowing autocleavage at Thr83-Leu84, generating a 42 kDa active form of MMP1 with about 20% of the activity of the 41 kDa form (Suzuki et al. 1990). Full activation is brought about by a further cleavage at Gln99-Phe100.
Equation: MMP1(54-469) → MMP1(54-83) + MMP1(84-469)
Location: extracellular region
Catalysed by: MMP1(54-469), serine-type endopeptidase activity (EC 3.4.21.-)
References, PMID: 2176865
Followed by: step 9

Step 9: Full activation of MMP1
The 42 kDa intermediate form of MMP1 is fully activated by cleavage of the Gln99-Phe100 bond, producing a 41 kDa protein. MMP2 (Crabbe et al. 1994), MMP3 (Suzuki et al. 1990, Nagase et al. 1992), MMP7 (Imai et al. 1995), MMP10 (Nicholson et al. 1989) and MMP11 (Murphy et al. 1993) are able to convert the 42 kDa intermediate to fully activated 41 kDa form though they are not able to initiate activation of proMMP1 effectively (Nagase et al. 1992). MMP3 regulates MMP1 collagenase activity in human rheumatoid synovial fibroblasts (Unemori et al. 1991).
Equation: MMP1(84-469) → MMP1(100-469)
Location: extracellular region
Catalysed by: MMP2,3,7,10,11, serine-type endopeptidase activity (EC 3.4.21.-)
Where:
  MMP2,3,7,10,11 = any of MMP2(110-660), MMP3(100-477), MMP7(95-267), MMP10, MMP11
References, PMID: 7981201, 2169257, 1480033, 1660474, 2548603, 8340372, 7896811
Followed by: step 10

Step 10: Initial activation of proMMP2 by MMP1, 7
MMP2 can be activated by MMP1 (Crabbe et al. 1994a, Sang et al. 1996) and MMP7 (Crabbe et al. 1994b, Sang et al. 1996). MMP1 initially cleaves either Pro33-Ile34 or Asn66-Leu67. This is followed by autolytic cleavage at Asn109-Tyr110 (Crabbe et al. 1994a, Okada et al. 1990, Sang et al. 1996). MMP1 and MMP7 are not efficient activators of MMP2; significant physiological activation of proMMP2 is performed by the MT-MMPs MMP14 (Sato et al. 1994), MMP15 (Butler et al. 1997, Morrison et al. 2001) and MMP16 (Takino et al. 1995). Residue numbering here refers to the UniProt canonical sequence.
Equation: MMP2(30-660) → MMP2(30-66) + MMP2(67-660)
Location: extracellular region
Catalysed by: MMP1,7, serine-type endopeptidase activity (EC 3.4.21.-)
Where:
  MMP1,7 = any of MMP1(100-469), MMP7(95-267)
References, PMID: 2269296, 7981201, 9119036, 8194591, 8015608, 8804571, 11584019, 7559440
Followed by: step 11

Step 11: Autocatalytic activation of proMMP2
Cleaving the Asn66-Leu67 bond of MMP2 activates it sufficiently to allow autocleavage of the Asn109-Tyr110 bond (Okada et al. 1990, Strongin et al. 1993, Crabbe et al. 1994a, Atkinson et al. 1995, Sang et al. 1996). This activation is inhibited by endostatin (Nyberg et al. 2003). Residue numbering here refers to the UniProt canonical sequence.
Equation: MMP2(67-660) → MMP2(67-109) + MMP2(110-660)
Location: extracellular region
Catalysed by: MMP2(67-660), serine-type endopeptidase activity (EC 3.4.21.-)
Inhibited by: COL18A1(1572-11754)
References, PMID: 2269296, 8530478, 7981201, 8804571, 12690120, 8314771

Step 12: Initial activation of proMMP3
proMMP3 is activated in a similar manner to pro MMP1 but by a large number of proteinases, including bacterial thermolysin, all cleaving within the region residues 51-56 (Woessner & Nagase 2000). This initiates autocatalysis and cleavage of the His99-Phe100 bond (Nagase et al. 1990, 1991). Residue numbering given here is based on the UniProt canonical sequence.
Equation: MMP3(18-477) → MMP3(55-477) + MMP3(18-54)
Location: extracellular region
Catalysed by: proMMP3 initial activators, serine-type endopeptidase activity (EC 3.4.21.-)
Where:
  proMMP3 initial activators = any of PRSS1(24-247), CTRB1, Plasma kallikrein, Plasmin
  CTRB1 = complex of CTRB1(34-164), CTRB1(167-263), CTRB1(19-31)
References, PMID: 2383557, 7826345, 3058116, 1783204
Followed by: step 13

Step 13: Autocatalytic activation of MMP3
After the initial cleavage of the N-terminus, MMP3 undergoes autocatalysis and cleavage of the His99-Phe100 bond (Nagase et al. 1990, 1991). Residue numbering given here is based on the UniProt canonical sequence.
Equation: MMP3(55-477) → MMP3(100-477) + MMP3(55-99)
Location: extracellular region
Catalysed by: MMP3(55-477), serine-type endopeptidase activity (EC 3.4.21.-)
References, PMID: 2383557, 1783204
Followed by: step 14

Step 14: Activation of proMMP7 by MMP3
MMP3 activates MMP7 by cleavage of Glu94-Tyr95 (Imai et al. 1997).
Equation: MMP7(18-267) → MMP7(18-94) + MMP7(95-267)
Location: extracellular region
Catalysed by: MMP3, CTSK, CTSL2, serine-type endopeptidase activity (EC 3.4.21.-)
Where:
  MMP3, CTSK, CTSL2 = any of CTSK, MMP3(100-477), CTSL2 (CTSV)
References, PMID: 7896811

Step 15: Initial activation of proMMP9 by MMPs
MMP1 (Sang et al. 1995), MMP2 (Fridman et al. 1995), MMP3 (Goldberg et al. 1992, Ogata et al. 1992, Okada et al. 1992), MMP7 (Imai et al. 1995, Sang et al. 1995), MMP10 (Nakamura et al. 1998) and MMP13 (Knauper et al. 1997) activate MMP9 by a stepwise mechanism but the second cleavage is apparently not an autocatalytic event as is the case for MMP1 (Okada et al. 1992). The first site is the Glu59-Met60 bond, generating an inactive 85-86 kDa intermediate (O'Connell et al. 1994), followed by cleavage of the Arg106-Phe107 peptide bond producing the fullly active 82 kDa form of MMP9 (Okada et al. 1992, Fridman et al. 1995).
Equation: MMP9(20-707) → MMP9(60-707) + MMP9(20-59)
Location: extracellular region
Catalysed by: MMP1 (2, 3, 7, 10, 13), serine-type endopeptidase activity (EC 3.4.21.-)
Where:
  MMP1 (2, 3, 7, 10, 13) = any of MMP1(100-469), MMP2(110-660), MMP3(100-477), MMP7(95-267), MMP10, MMP13
References, PMID: 9578462, 1400481, 8195131, 9346290, 7669817, 1371271, 7780967, 1311314, 7896811
Followed by: step 16

Step 16: Activation of MMP9 intermediate form by MMPs
The intermediate form of MMP9 is activated by cleavage of the Arg106-Phe107 peptide bond producing the fullly active 82-kDa MMP-9 species (Ogata et al. 1992, Fridman et al. 1995).
Equation: MMP9(60-707) → MMP9(60-106) + MMP9(107-707)
Location: extracellular region
Catalysed by: MMP1 (2, 3, 7, 10, 13), serine-type endopeptidase activity (EC 3.4.21.-)
References, PMID: 1371271, 7780967

Step 17: Initial activation of proMMP13 by plasmin and trypsin
proMMP13 can be activated by plasmin and trypsin initially cleaving at Lys57-Glu58 followed by autoproteolysis at Glu103-Tyr104 (Knauper et al. 1996a).
Equation: MMP13(20-471) → MMP13(58-471) + MMP13(20-57)
Location: extracellular region
Catalysed by: Trypsin, plasmin, serine-type endopeptidase activity (EC 3.4.21.-)
Where:
  Trypsin, plasmin = any of PRSS1(24-247), Plasmin
References, PMID: 8663255
Followed by: step 22

Step 18: Initial activation of proMMP13 by MMP14 (MT1-MMP)
MMP14 (MT1-MMP) initially cleaves MMP13 at Gly54-Ile55 (Knauper et al. 1996a, 1996b) followed by autoprocessing at Glu103-Tyr104.
Equation: MMP13(20-471) → MMP13(55-471) + MMP13(20-54)
Location: extracellular region
Catalysed by: MMP14 (16) [plasma membrane], serine-type endopeptidase activity (EC 3.4.21.-)
References, PMID: 8663255
Followed by: step 22

Step 19: Initial activation of proMMP7 by trypsin
proMMP7 (proMatrilysin-1) activation by trypsin occurs via an intermediate cleaved at Lys50-Asn51 which undergoes autocatalysis (Crabbe et al. 1992). Leukocyte elastase and plasmin partially activate MMP7 by an uncharacterized mechanism. Highly sulfated glycosaminoglycans (GAG), such as heparin, chondroitin-4,6-sulfate (CS-E), and dermatan sulfate, markedly enhance (>50-fold) the intermolecular autolytic activation of promatrilysin and the activity of fully active matrilysin (Ra et al. 2009).
Equation: MMP7(18-267) → MMP7(18-50) + MMP7(51-267)
Location: extracellular region
Catalysed by: MMP7 initial activators, serine-type endopeptidase activity (EC 3.4.21.-)
Where:
  MMP7 initial activators = any of PRSS1(24-247), Plasmin, ELANE
References, PMID: 1390635, 19654318
Followed by: step 20

Step 20: Autocatalytic activation of MMP7
Once cleaved at Lys50-Asn51 MMP7 undergoes autocatalysis (Crabbe et al. 1992). Highly sulfated glycosaminoglycans (GAG), such as heparin, chondroitin-4,6-sulfate (CS-E), and dermatan sulfate, markedly enhance (>50-fold) the intermolecular autolytic activation of promatrilysin and the activity of fully active matrilysin (Ra et al. 2009).
Equation: MMP7(51-267) → MMP7(51-94) + MMP7(95-267)
Location: extracellular region
Catalysed by: MMP7(51-267), serine-type endopeptidase activity (EC 3.4.21.-)
Activated by: Highly sulphated glycosaminoglycans
Where:
  Highly sulphated glycosaminoglycans = any of CHS, Heparins
  CHS = chondroitin sulfate
References, PMID: 1390635, 19654318

Step 21: Initial activation of proMMP13 by MMP3
MMP3 initially cleaves proMMP13 at Gly76-Leu77 followed by autoprocessing at Glu103-Tyr104 (Knauper et al. 1996).
Equation: MMP13(20-471) → MMP13(77-471) + MMP13(20-76)
Location: extracellular region
Catalysed by: MMP3, CTSK, CTSL2, serine-type endopeptidase activity (EC 3.4.21.-)
References, PMID: 8576151
Followed by: step 22

Step 22: Autocatalytic activation of proMMP13
Following initial activation autoproteolysis occurs at Glu103-Tyr104 (Knauper et al. 1996a,1996b). This is inhibited by endostatin (Nyberg et al. 2003).
Equation: MMP13 intermediate forms → 3 MMP13 + MMP13 intermediate form fragments
Location: extracellular region
Catalysed by: MMP13 intermediate forms, serine-type endopeptidase activity (EC 3.4.21.-)
Inhibited by: COL18A1(1572-11754)
Where:
  MMP13 intermediate forms = any of MMP13(55-471), MMP13(58-471), MMP13(77-471)
  MMP13 intermediate form fragments = any of MMP13(55-103), MMP13(58-103), MMP13(77-103)
References, PMID: 8576151, 8663255, 12690120

Step 23: Activation of proMMP8
proMMP8 is activated by tissue kallikrein, leukocyte elastase, trypsin and cathepsin G (Capodici et al. 1989, Knauper et al. 1990) probably at the predicted bait region, residues 30-36.
Equation: MMP8(21-467) → MMP8
Location: extracellular region
Catalysed by: proMMP8 initial activators, serine-type endopeptidase activity (EC 3.4.21.-)
Where:
  proMMP8 initial activators = any of KLK2, ELANE, Trypsin, plasmin, PRSS1(24-247)
References, PMID: 2546891, 2159879
Follows, from another pathway: PKN1 in complex with AR positively regulates expression of KLK2 and KLK3

Step 24: Activation of proMMP10
proMMP10 is similar in sequence to proMMP3 with just one residue difference in the bait region. The activation mechanism is believed to be similar, namely cleavage in the N-terminal bait region, followed by autocatalytic cleavage at His81-Phe82 (Woessner & Nagasse 2000). proMMP10 is activated by plasmin, trypsin and chymotrypsin.
Equation: MMP10(18-476) → MMP10
Location: extracellular region
Catalysed by: proMMP10 activators, serine-type endopeptidase activity (EC 3.4.21.-)
Where:
  proMMP10 activators = any of PRSS1(24-247), Plasmin, CTRB1, CTRB2
  CTRB2 = complex of CTRB2(19-31), CTRB2(34-164), CTRB2(167-263)

Step 25: Activation of proMMP11 by FURIN
proMMP11 has a furin recognition sequence and is activated by furin in the Golgi (Pei & Weiss 1996, Santavicca et al. 1996).
Equation: MMP11(32-488) [Golgi lumen] → MMP11 [extracellular region]
Catalysed by: Furin [Golgi membrane], serine-type endopeptidase activity (EC 3.4.21.-)
References, PMID: 7746327, 8645182

Step 26: proMMP9 binds TIMP1
ProMMP9 binds Tissue Inhibitor of Metalloproteinases 1 (TIMP1) (Wilheim et al. 1989). By homology with the binding of TIMP2 to the MMP2 hemopexin domain, TIMP1 is thought to binds via its C domain to the MMP9 hemopexin domain. This is a two-way potential regulatory mechanism as the interaction does not prevent the free N-terminal inhibitory domain of TIMP1 from inhibiting other MMPs (Murthpy et al. 1991) while it may prevent the activation of proMMP9.
Equation: MMP9(20-707) + TIMP1 → proMMP9:TIMP1
Location: extracellular region
Where:
  proMMP9:TIMP1 = complex of MMP9(20-707), TIMP1
References, PMID: 1868085, 2551898

Step 27: Activation of proMMP9 by proteases
proMMP9 can be activated by trypsin and chymotrypsin (Sopata & Dancewicz 1974), tissue kallikrein (Tschesche et al. 1989, Desrivieres et al. 1993), cathepsin G (Murphy et al. 1980), and trypsin-2 (Sorsa et al. 1997). This appears to be a one-step activation; the single peptide bond cleaved by trypsin-2 in proMMP-9 is Arg106-Phe107. Modes of activation by other proteases are unclear. Activation is inhibited by endostatin (Nyberg et al. 2003).
Equation: MMP9(20-707) → MMP9(20-106) + MMP9(107-707)
Location: extracellular region
Catalysed by: proMMP9 activating proteases, serine-type endopeptidase activity (EC 3.4.21.-)
Inhibited by: COL18A1(1572-11754)
Where:
  proMMP9 activating proteases = any of PRSS2(24-247), PRSS1(24-247), CTRB1, KLK2, CTSG
References, PMID: 8253870, 4216367, 9261109, 12690120, 6263256, 2557753
Follows, from another pathway: PKN1 in complex with AR positively regulates expression of KLK2 and KLK3

Members (33): CMA1, COL18A1, CTRB1, CTRB2, CTSG, CTSK, CTSV, ELANE, FURIN, KLK2, KLKB1, MMP1, MMP10, MMP11, MMP13, MMP14, MMP15, MMP16, MMP17, MMP2, MMP24, MMP25, MMP3, MMP7, MMP8, MMP9, PLG, PRSS1, PRSS2, SPOCK3, TIMP1, TIMP2, TPSAB1

Name of the pathway: Activation of Matrix Metalloproteinases
Reactome R-HSA-1592389; GO: extracellular matrix disassembly (GO:0022617)

Parent pathway: Degradation of the extracellular matrix

The matrix metalloproteinases (MMPs), previously known as matrixins, are classically known to be involved in the turnover of extracellular matrix (ECM) components. However, recent high throughput proteomics analyses have revealed that ~80% of MMP substrates are non-ECM proteins including cytokines, growth factor binding protiens, and receptors. It is now clear that MMPs regulate ECM turnover not only by cleaving ECM components, but also by the regulation of cell signalling, and that some MMPs are beneficial and may be drug anti-targets. Thus, MMPs have important roles in many processes including embryo development, morphogenesis, tissue homeostasis and remodeling. They are implicated in several diseases such as arthritis, periodontitis, glomerulonephritis, atherosclerosis, tissue ulceration, and cancer cell invasion and metastasis. All MMPs are synthesized as preproenzymes. Alternate splice forms are known, leading to nuclear localization of select MMPs. Most are secreted from the cell, or in the case of membrane type (MT) MMPs become plasma membrane associated, as inactive proenzymes. Their subsequent activation is a key regulatory step, with requirements specific to MMP subtype.
References, PMID: 19817485, 19616423, 17562450, 19800373